Members of one enzyme class:

- With NAD(+) or NADP(+) as acceptor
- With dinitrogen as acceptor
- With H(+) as acceptor
- With dinitrogen as acceptor
- With other, known, acceptors
- With H(+) as acceptor

These make up enzyme class EC 1.18.-.-: Oxidoreductases > Acting on iron-sulfur proteins as donors.
